Pathway figure: Proposed mechanisms underlying the effect of efatutazone in erlotinib-resistant non-small cell lung cancers (NSCLC) cells
Paper: Peroxisome proliferator-activated receptor γ agonist efatutazone impairs transforming growth factor β2-induced motility of epidermal growth factor receptor tyrosine kinase inhibitor-resistant lung cancer cells. Masakuni Serizawa, et al. Cancer Sci. 2014 Jun;105(6):683-689. PMC4317891, F5

Caption: Proposed mechanisms underlying the effect of efatutazone in erlotinib-resistant non-small cell lung cancers (NSCLC) cells. (a) The enhanced motility of PC-9ER and PC-9ZD cells was induced by activation of the transforming growth factor β (TGF-β) pathway due to increased TGF-β2 mRNA expression and subsequent secretion. (b) Enhanced motility of PC-9ER and PC-9ZD cells was suppressed by treatment with efatutazone. Efatutazone treatment significantly antagonized TGF-β2-mediated activation of the TGF-β pathway by suppressing TGF-β2 mRNA expression. The effect of efatutazone on TGF-β2 expression may not be due to direct activation of peroxisome proliferator-activated receptor gamma (PPARγ) signaling. The mechanism underlying efatutazone-mediated TGF-β2 downregulation requires further study.
